CYP2E1 reactions
Signed pathway graph from Reactome. Organism: Homo sapiens.

- O2 activates or gives rise to (+) TPNH; N-Acetylbenzoquinineimine; Phenol; Hydrogen bromide; Trifluoroacetylchloride; TPN; 2-Chloroethylene oxide; H2O
- H+ activates or gives rise to (+) Ethanal; Phenol; Hydrogen bromide; Trifluoroacetylchloride; TPN; 2-Chloroethylene oxide; H2O
- CYP2E1 activates or gives rise to (+) Ethanal; Chloride; TPN; H2O
- Halothane activates or gives rise to (+) Hydrogen bromide; H2O; Trifluoroacetylchloride; TPN
- Acetaminophen (TN TYLENOL) activates or gives rise to (+) TPNH; N-Acetylbenzoquinineimine; H2O
- Benzene activates or gives rise to (+) TPN; Phenol; H2O
- Chloroethylene activates or gives rise to (+) TPN; 2-Chloroethylene oxide; H2O
- Ethanol activates or gives rise to (+) TPN; H2O; Ethanal
- H2 activates or gives rise to (+) TPNH; N-Acetylbenzoquinineimine; H2O
- Tetrachloromethane activates or gives rise to (+) Chloride
- TPNH activates or gives rise to (+) Ethanal; Phenol; Hydrogen bromide; Trifluoroacetylchloride; TPN; 2-Chloroethylene oxide; H2O
- TPN activates or gives rise to (+) TPNH; N-Acetylbenzoquinineimine; H2O

Genes (1): CYP2E1